Reaction: 2-Methoxy-1,4-benzoquinone (MNXM101647) + 2 H2O (WATER) = H2O2 (MNXM732620) + 2-methoxyhydroquinone (MNXM818887)
Mass and charge balanced.
Compounds:
- 2-Methoxy-1,4-benzoquinone (MNXM101647; chebi:173575), C7H6O3, charge 0, SMILES COC1=CC(=O)C=CC1=O
- H2O (WATER; mnx:WATER), H2O, charge 0, SMILES [H]O[H]
- H2O2 (MNXM732620; chebi:16240), H2O2, charge 0, SMILES [H]OO[H]
- 2-methoxyhydroquinone (MNXM818887; chebi:176649), C7H8O3, charge 0, SMILES COC1=C(O)C=CC(O)=C1

The same reaction in each source database:
- SABIO-RK: H2O2 + Methoxyhydroquinone = 2 H2O + Methoxy-1,4-benzoquinone

Names: versatile peroxidase
EC numbers: 1.11.1.16 (versatile peroxidase)
Source identifiers: SABIO-RK 14802
MetaNetX MNXR172625
